Sobetirome
KEGG compound C15618
Also called: GC-1

Properties
* Formula: C20H24O4
* Exact mass: 328.1675
* Mol weight: 328.40

Comment
* Same as: D09381

Cross-references
* CAS: 211110-63-3
* PubChem: 17396609
* ChEBI: 79988
* PDB-CCD: B72[PDBj]
* NIKKAJI: J1.430.329D
